Spastin is required for human immunodeficiency virus-1 efficient replication through cooperation with the endosomal sorting complex required for transport (ESCRT) protein
Spastin is required for human immunodeficiency virus-1 efficient replication through cooperation with the endosomal sorting complex required for transport (ESCRT) protein. Wenyuan Shen, et al. Virol Sin. 2023 Jun;38(3):448-458. PMC10311276, F6

Spastin regulates lysosomal degradation of intracellular Gag by specifically interacting with the ESCRT protein IST1. ① After the synthesis of HIV-1 Gag, part of the Gag protein is directly transported to the cell membrane for viral assembly, budding and release. ② The other part is transported to the late endosome/multivesicular bodies (MVBs) (; ) and released by the viral exosomal pathway (; ; ; ). ③ If the late endosomes/MVBs fuse with lysosomes, the internal proteins will be degraded. By interacting with increased sodium tolerance 1 (IST1), spastin inhibited the entry of HIV-1 Gag into the lysosomal degradation pathway. ER, endoplasmic reticulum; ESCRT, endosomal sorting complex required for transport.
